Organism: Halothermothrix orenii (strain H 168 / OCM 544 / DSM 9562)

Regulator: Arginine repressor, gene argR (Hore_06560), UniProt B8D2I6
  Location: Cytoplasm
  Function: Regulates arginine biosynthesis genes.

Sub-pathway: N(2)-acetyl-L-ornithine from L-glutamate
Step 2 of 4: Acetylglutamate kinase, gene argB (Hore_02840), UniProt B8D1G8, EC 2.7.2.8
  N-acetyl-L-glutamate + ATP = N-acetyl-L-glutamyl 5-phosphate + ADP [RHEA:14629]
  Location: Cytoplasm
  Function: Catalyzes the ATP-dependent phosphorylation of N-acetyl-L-glutamate.
  Evidence for the pathway: by sequence model
Step 3 of 4: N-acetyl-gamma-glutamyl-phosphate reductase, gene argC (Hore_02820), UniProt B8D1G6, EC 1.2.1.38
  N-acetyl-L-glutamate 5-semialdehyde + phosphate + NADP(+) = N-acetyl-L-glutamyl 5-phosphate + NADPH + H(+) [RHEA:21588]
  Location: Cytoplasm
  Function: Catalyzes the NADPH-dependent reduction of N-acetyl-5-glutamyl phosphate to yield N-acetyl-L-glutamate 5-semialdehyde.
  Evidence for the pathway: by sequence model

Sub-pathway: carbamoyl phosphate from bicarbonate
Step 1 of 1: Carbamoyl phosphate synthase large chain, gene carB (Hore_02890), UniProt B8D1H3, EC 6.3.4.16, 6.3.5.5
  hydrogencarbonate + L-glutamine + 2 ATP + H2O = carbamoyl phosphate + L-glutamate + 2 ADP + phosphate + 2 H(+) [RHEA:18633]
  hydrogencarbonate + NH4(+) + 2 ATP = carbamoyl phosphate + 2 ADP + phosphate + 2 H(+) [RHEA:18029]
  Cofactors: Mg(2+), Mn(2+)
  Function: Large subunit of the glutamine-dependent carbamoyl phosphate synthetase (CPSase). CPSase catalyzes the formation of carbamoyl phosphate from the ammonia moiety of glutamine, carbonate, and phosphate donated by ATP, constituting the first step of 2 biosynthetic pathways, one leading to arginine and/or urea and the other to pyrimidine nucleotides. The large subunit (synthetase) binds the substrates ammonia (free or transferred from glutamine from the small subunit), hydrogencarbonate and ATP and carries out an ATP-coupled ligase reaction, activating hydrogencarbonate by forming carboxy phosphate which reacts with ammonia to form carbamoyl phosphate.
  Evidence for the pathway: by sequence model

Pathway: L-arginine biosynthesis (amino-acid biosynthesis) in Halothermothrix orenii (strain H 168 / OCM 544 / DSM 9562).
